Pathway: N(7)-methylguanine-tRNA biosynthesis
Organism: Lactococcus lactis subsp. cremoris (strain SK11)

Class: tRNA modification

Member: tRNA (guanine-N(7)-)-methyltransferase, gene trmB (LACR_0793), UniProt Q030M2, EC 2.1.1.33
  guanosine(46) in tRNA + S-adenosyl-L-methionine = N(7)-methylguanosine(46) in tRNA + S-adenosyl-L-homocysteine [RHEA:42708]
  Function: Catalyzes the formation of N(7)-methylguanine at position 46 (m7G46) in tRNA.
  Evidence for the pathway: by sequence model
